MNXR161479: Phospholipid: diacylglycerol acyltransferase (16:1(9Z)/16:0/20:5(5Z,8Z,11Z,14Z,17Z))

Reaction: 1,2-Diacyl-sn-glycerol(16:1(9Z)/16:0) + Phosphatidylethanolamine(18:1(9Z)/20:5(5Z,8Z,11Z,14Z,17Z)) = Triacylglycerol (16:1(9Z)/16:0/20:5(5Z,8Z,11Z,14Z,17Z)) + 1-Oleoylglycerophosphoethanolamine (Delta 9)
Not balanced or not checked.
Compounds:
- 1,2-Diacyl-sn-glycerol(16:1(9Z)/16:0) (MNXM1091520; biggM:12dgr1619Z160)
- Phosphatidylethanolamine(18:1(9Z)/20:5(5Z,8Z,11Z,14Z,17Z)) (MNXM1093883; biggM:pe1819Z205n3)
- Triacylglycerol (16:1(9Z)/16:0/20:5(5Z,8Z,11Z,14Z,17Z)) (MNXM1094193; biggM:tag1619Z160205n3)
- 1-Oleoylglycerophosphoethanolamine (Delta 9) (MNXM9584; biggM:peole_hs), C23H46NO7P, charge 0, SMILES CCCCCCCC/C=C/CCCCCCCC(=O)OCC(O)COP(=O)(O)OCCN

The same reaction in each source database:
- BiGG PLDAGAT_HDE_PALM_EPA_PE_13_c (Phospholipid: diacylglycerol acyltransferase (16:1(9Z)/16:0/20:5(5Z,8Z,11Z,14Z,17Z))): 1-Acyl-sn-glycero-3-phosphoethanolamine (n-C18:1) + Triacylglycerol (16:1(9Z)/16:0/20:5(5Z,8Z,11Z,14Z,17Z)) = 1,2-Diacyl-sn-glycerol(16:1(9Z)/16:0) + Phosphatidylethanolamine(18:1(9Z)/20:5(5Z,8Z,11Z,14Z,17Z))
